Curated chemical-gene interactions, Comparative Toxicogenomics Database
Organism: Rattus norvegicus

The compound results in increased expression of protein:
- Cxcl1, Il1b, Tnf (PMID 27083413)
- Ern1 (PMID 23885834)
- Tp53 (PMID 16357363)

The compound results in increased expression of mRNA:
- Col1a1, Pdgfa, Tgfb1 (PMID 11306436)
- Egfr (PMID 22251266)

The compound results in increased phosphorylation of protein:
- Mapk1, Mapk3 (PMID 11306436)

The compound results in decreased expression of mRNA:
- Pdgfa, Tgfb1 (PMID 21797767)

The compound results in increased expression of protein modified form:
- Rps6, Stat3 (PMID 27083413)

The compound results in increased activity of protein:
- Casp9 (PMID 12540492)

Interactions in context:
- pifithrin inhibits the reaction [the compound results in increased activity of CASP9 protein] (PMID 16357363)
- benzyloxycarbonylleucyl-leucyl-leucine aldehyde inhibits the reaction [the compound results in increased expression of COL1A1 mRNA] (PMID 11306436)
- Deferoxamine inhibits the reaction [the compound results in increased expression of COL1A1 mRNA] (PMID 11306436)
- Iron promotes the reaction [the compound results in increased expression of COL1A1 mRNA] (PMID 11306436)
- tetramethylthiourea inhibits the reaction [the compound results in increased expression of COL1A1 mRNA] (PMID 11306436)
- 2-(2-amino-3-methoxyphenyl)-4H-1-benzopyran-4-one inhibits the reaction [the compound results in increased phosphorylation of MAPK1 protein] (PMID 11306436)
- Iron promotes the reaction [the compound results in increased phosphorylation of MAPK1 protein] (PMID 11306436)
- 2-(2-amino-3-methoxyphenyl)-4H-1-benzopyran-4-one inhibits the reaction [the compound results in increased phosphorylation of MAPK3 protein] (PMID 11306436)
- Iron promotes the reaction [the compound results in increased phosphorylation of MAPK3 protein] (PMID 11306436)
- 2-(2-amino-3-methoxyphenyl)-4H-1-benzopyran-4-one inhibits the reaction [the compound results in increased expression of PDGFA mRNA] (PMID 11306436)
- Deferoxamine inhibits the reaction [the compound results in increased expression of PDGFA mRNA] (PMID 11306436)
- Iron promotes the reaction [the compound results in increased expression of PDGFA mRNA] (PMID 11306436, 12475806)
- tetramethylthiourea inhibits the reaction [the compound results in increased expression of PDGFA mRNA] (PMID 11306436)
- 2-(2-amino-3-methoxyphenyl)-4H-1-benzopyran-4-one inhibits the reaction [the compound results in increased expression of TGFB1 mRNA] (PMID 11306436)
- Deferoxamine inhibits the reaction [the compound results in increased expression of TGFB1 mRNA] (PMID 11306436)
- Iron promotes the reaction [the compound results in increased expression of TGFB1 mRNA] (PMID 11306436, 12475806)
- tetramethylthiourea inhibits the reaction [the compound results in increased expression of TGFB1 mRNA] (PMID 11306436)
- Phytic Acid inhibits the reaction [the compound results in increased expression of TP53 protein] (PMID 16357363)

Effects on cell and tissue processes:
- the compound results in increased activation of protein kinase B activity, in Lung (PMID 27083413)
- the compound results in increased apoptotic process, in Pulmonary Alveoli, Cell Line (PMID 11329530)
- the compound results in increased apoptotic process, in Bronchi, Cells (PMID 11329530)
- the compound affects inflammatory response, in Lung (PMID 22251266)
- the compound results in increased positive regulation of apoptotic DNA fragmentation, in Alveolar Epithelial Cells, Cells, Cultured (PMID 23885834)
- the compound results in increased positive regulation of cell death, in Lung (PMID 27083413)
- the compound results in increased positive regulation of cytosolic calcium ion concentration, in Alveolar Epithelial Cells, Cells, Cultured (PMID 23885834)
- the compound results in increased positive regulation of epithelial cell proliferation, in Alveolar Epithelial Cells (PMID 27083413)
- the compound results in increased positive regulation of ERK1 and ERK2 cascade, in Lung (PMID 27083413)
- the compound results in increased positive regulation of neutrophil extravasation, in Lung (PMID 27083413)
- the compound affects regulation of mitochondrial membrane potential, in Pulmonary Alveoli, Cells, Cultured (PMID 12540492)

Compound: Asbestos, Amosite (MeSH D017639)
